Protein Tyrosine Phosphatases: Mechanisms in Cancer
Protein Tyrosine Phosphatases: Mechanisms in Cancer. Vignesh Sivaganesh, et al. Int J Mol Sci. 2021 Dec;22(23):12865. PMC8657787, F3

PTPs that affect RTK-associated PI3K-AKT and Ras-Raf-Mek-Erk Signaling. The PI3K-AKT pathway and MAPK signaling cascade are downstream of RTKs. The GRB2-SOS-Gab1 complex can enhance PI3K and MAPK signaling. Furthermore, PI3K is recruited to intracellular phosphotyrosine residues of activated RTKs. PTPs dephosphorylate inhibitors (CBP = Csk binding protein) of these oncogenic pathways (SHP-2), or dephosphorylate the RTK itself (PTPN12, cPAcP). For a more in-depth discussion of the mechanism of action for each PTP, refer to . Adapted from “PI3K/Akt, RAS/MAPK, JAK/STAT Signaling”, by BioRender.com (accessed on 28 September 2021). Retrieved from https://app.biorender.com/biorender-templates (accessed on 28 September 2021).

Possible Homo sapiens genes, matched automatically to the figure's text: GRB2, CSK, GAB1, PTPN12, PDK1, PTEN
Possible Mus musculus genes, matched automatically to the figure's text: ras, Grb2, Csk, Gab1, Ptpn12, Pdk1, Pten
